bathocuproine sulfonate
Mus musculus, Comparative Toxicogenomics Database, MeSH C028559

Interactions in context:
- ATOX1 protein affects the reaction [[bathocuproine sulfonate results in decreased abundance of Copper] which results in decreased expression of SLC31A2 mRNA] (PMID 20194531)
- ATOX1 protein affects the reaction [[bathocuproine sulfonate results in decreased abundance of Copper] which results in decreased expression of SLC31A2 protein] (PMID 20194531)
- bathocuproine sulfonate inhibits the reaction [FGF2 protein results in increased phosphorylation of MAPK1 protein] (PMID 22842628)
- bathocuproine sulfonate inhibits the reaction [FGF2 protein results in increased phosphorylation of MAPK3 protein] (PMID 22842628)
- bathocuproine sulfonate inhibits the reaction [[cobaltiprotoporphyrin co-treated with HPX protein] affects the localization of MTF1 protein] (PMID 11213479)
- bathocuproine sulfonate inhibits the reaction [[cobaltiprotoporphyrin co-treated with HPX protein] results in increased expression of MTF1 mRNA] (PMID 11213479)
- bathocuproine sulfonate inhibits the reaction [[Heme co-treated with HPX protein] affects the localization of MTF1 protein] (PMID 11213479)
- bathocuproine sulfonate inhibits the reaction [di-2-pyridylketone-4,4-dimethyl-3-thiosemicarbazone inhibits the reaction [[Tetradecanoylphorbol Acetate co-treated with Ionomycin] results in increased expression of IL2RA protein]] (PMID 23134680)

Effects on cell and tissue processes:
- bathocuproine sulfonate affects entrainment of circadian clock, in Brain, Neurons (PMID 24161278)
- bathocuproine sulfonate results in decreased positive regulation of melanin biosynthetic process, in Melanocytes, Cell Line, Tumor (PMID 25337692)
- Copper Sulfate inhibits the reaction [bathocuproine sulfonate results in decreased positive regulation of melanin biosynthetic process], in Melanocytes, Cell Line, Tumor (PMID 25337692)
- bathocuproine sulfonate inhibits the reaction [di-2-pyridylketone-4,4-dimethyl-3-thiosemicarbazone inhibits the reaction [[Tetradecanoylphorbol Acetate co-treated with Ionomycin] results in increased positive regulation of T cell activation]], in T-Lymphocytes, Cells, Cultured (PMID 23134680)
